# Mitogen-activated protein kinase FUS3 (FUS3, UniProt P16892)

Organism: Saccharomyces cerevisiae S288C
EC: 2.7.11.24

## Regulation
Mitogen-activated protein kinase FUS3 activates (+) Phopshorylated protein BNI1
Mitogen-activated protein kinase FUS3 activates (+) Phosphorylated cyclin-dependent kinase inhibitor FAR1
Mitogen-activated protein kinase FUS3 activates (+) Phosphorylated protein STE12
Mitogen-activated protein kinase FUS3 inhibits (-) Phosphorylated down-regulator of invasive growth 1
Mitogen-activated protein kinase FUS3 inhibits (-) Phosphoprylated down-regulator of invasive growth 2

## Function
Together with closely related KSS1, FUS3 is the final kinase in the signal transduction cascade regulating activation/repression of the mating and filamentation pathways, induced by pheromone and nitrogen/carbon limitation, respectively. Phosphorylated FUS3 activates the mating but suppresses the filamentation pathway, whereas activated KSS1 activates both pathways. Pheromone-activated FUS3 functions by inhibiting the binding of the transcriptional activator STE12 to filamentation specific genes while inducing its binding to and activity at mating specific genes. Non-activated FUS3 has a repressive effect on STE12 transcriptional activity. KSS1 can partially compensate for the lack of FUS3 but mating efficiency is reduced and the filamentation program is partially activated upon pheromone signaling. FUS3 phosphorylates STE7, STE5, FAR1, DIG1, DIG2 and STE12. - SGD